Type: protein
Organism: Homo sapiens

Curated causal relations that act on it:
CIITA (MHC class II transactivator) increases the expression of [this protein] by transcriptional regulation (indirect).
  Evidence (PMID 9300700): The class II transactivator (CIITA) is a highly specific transcription factor that activates only genes known to be involved in the class II MHC processing pathway, including class II MHC, invariant chain, and [this protein]/B genes.

RFX complex (complex: RFXAP, RFXANK, RFX5) increases the expression of [this protein] by transcriptional regulation (indirect).
  Evidence (PMID 11258423; in vitro): The RFX complex is comprised of three proteins – RFX5, RFXB, and RFXAP – all of which are required for expression of MHCII genes In our current studies, we have utilized electrophoretic mobility shift assays to characterize the DNA binding of the RFX5(1–330)2•RFXAP•RFXB complex to the proximal regulatory region from the HLA-DRα gene to gain insight into the DNA binding properties of the RFX complex

Regulated entity: HLA-DMA
Identifier: P28067
Protein name: HLA class II histocompatibility antigen, DM alpha chain